Benzo(a)pyrene (part 11 of 18)
Mus musculus, Comparative Toxicogenomics Database, MeSH D001564

- NFE2L2 mutant form inhibits the reaction [CAT protein promotes the reaction [Benzo(a)pyrene results in increased expression of NQO1 protein]] (PMID 21569840)
- Phytol inhibits the reaction [Benzo(a)pyrene results in increased expression of CAT protein] (PMID 30520250)
- Plant Extracts inhibits the reaction [Benzo(a)pyrene results in decreased activity of CAT protein] (PMID 28032951)
- Quercetin inhibits the reaction [Benzo(a)pyrene results in decreased activity of CAT protein] (PMID 18057710)
- [SOD1 protein co-treated with CAT protein] inhibits the reaction [Benzo(a)pyrene results in increased abundance of Reactive Oxygen Species] (PMID 19666105)
- [SOD1 protein co-treated with CAT protein] promotes the reaction [Benzo(a)pyrene results in increased expression of CYP1B1 mRNA] (PMID 19666105)
- [SOD1 protein co-treated with CAT protein] promotes the reaction [Benzo(a)pyrene results in increased expression of CYP1B1 protein] (PMID 19666105)
- thymoquinone inhibits the reaction [Benzo(a)pyrene results in decreased activity of CAT protein] (PMID 36193556)
- [Benzo(a)pyrene co-treated with benz(a)anthracene co-treated with benzo(b)fluoranthene co-treated with chrysene] results in decreased expression of CAV1 mRNA (PMID 27858113)
- [Benzo(a)pyrene co-treated with benz(a)anthracene co-treated with benzo(b)fluoranthene co-treated with chrysene] results in decreased expression of CBFA2T3 mRNA (PMID 27858113)
- [lipopolysaccharide, E coli O55-B5 co-treated with Benzo(a)pyrene] affects the expression of CBR1 mRNA (PMID 28987381)
- [Benzo(a)pyrene co-treated with benz(a)anthracene co-treated with benzo(b)fluoranthene co-treated with chrysene] results in increased expression of CCBE1 mRNA (PMID 27858113)
- [Benzo(a)pyrene co-treated with benz(a)anthracene co-treated with benzo(b)fluoranthene co-treated with chrysene] results in increased expression of CCDC184 mRNA (PMID 27858113)
- [Benzo(a)pyrene co-treated with benz(a)anthracene co-treated with benzo(b)fluoranthene co-treated with chrysene] results in decreased expression of CCL4 mRNA (PMID 27858113)
- [Benzo(a)pyrene co-treated with benz(a)anthracene co-treated with benzo(b)fluoranthene co-treated with chrysene] results in decreased expression of CCL5 mRNA (PMID 27858113)
- [Benzo(a)pyrene co-treated with benz(a)anthracene co-treated with benzo(b)fluoranthene co-treated with chrysene] results in increased expression of CCL6 mRNA (PMID 27858113)
- [Benzo(a)pyrene co-treated with benz(a)anthracene co-treated with benzo(b)fluoranthene co-treated with chrysene] results in increased expression of CCM2L mRNA (PMID 27858113)
- [Benzo(a)pyrene co-treated with benz(a)anthracene co-treated with benzo(b)fluoranthene co-treated with chrysene] results in increased expression of CCND1 mRNA (PMID 27858113)
- thymoquinone inhibits the reaction [Benzo(a)pyrene results in increased expression of CCND1 protein] (PMID 36193556)
- [Benzo(a)pyrene co-treated with benz(a)anthracene co-treated with benzo(b)fluoranthene co-treated with chrysene] results in increased expression of CCND2 mRNA (PMID 27858113)
- [Benzo(a)pyrene co-treated with benz(a)anthracene co-treated with benzo(b)fluoranthene co-treated with chrysene] results in increased expression of CCNG1 mRNA (PMID 27858113)
- [Benzo(a)pyrene co-treated with benz(a)anthracene co-treated with benzo(b)fluoranthene co-treated with chrysene] results in decreased expression of CCNJL mRNA (PMID 27858113)
- [Benzo(a)pyrene co-treated with benz(a)anthracene co-treated with benzo(b)fluoranthene co-treated with chrysene] results in decreased expression of CCNL1 mRNA (PMID 27858113)
- Resveratrol inhibits the reaction [Benzo(a)pyrene results in increased expression of CCR5 mRNA] (PMID 30165701)
- [Benzo(a)pyrene co-treated with benz(a)anthracene co-treated with benzo(b)fluoranthene co-treated with chrysene] results in increased expression of CCR7 mRNA (PMID 27858113)
- [Benzo(a)pyrene co-treated with benz(a)anthracene co-treated with benzo(b)fluoranthene co-treated with chrysene] results in increased expression of CD151 mRNA (PMID 27858113)
- [Benzo(a)pyrene co-treated with benz(a)anthracene co-treated with benzo(b)fluoranthene co-treated with chrysene] results in increased expression of CD200 mRNA (PMID 27858113)
- [Benzo(a)pyrene co-treated with benz(a)anthracene co-treated with benzo(b)fluoranthene co-treated with chrysene] results in increased expression of CD209C mRNA (PMID 27858113)
- [corannulene co-treated with Benzo(a)pyrene] results in increased expression of CD248 mRNA (PMID 32417428)
- Cancer Vaccines inhibits the reaction [Benzo(a)pyrene results in increased expression of CD274 mRNA] (PMID 34437932)
- Cisplatin inhibits the reaction [Benzo(a)pyrene results in increased expression of CD274 mRNA] (PMID 34437932)
- [Benzo(a)pyrene co-treated with benz(a)anthracene co-treated with benzo(b)fluoranthene co-treated with chrysene] results in increased expression of CD34 mRNA (PMID 27858113)
- [Benzo(a)pyrene co-treated with benz(a)anthracene co-treated with benzo(b)fluoranthene co-treated with chrysene] results in increased expression of CD37 mRNA (PMID 27858113)
- [Benzo(a)pyrene co-treated with Dextran Sulfate] results in increased expression of CD44 mRNA (PMID 26271895)
- [Benzo(a)pyrene co-treated with benz(a)anthracene co-treated with benzo(b)fluoranthene co-treated with chrysene] results in increased expression of CD48 mRNA (PMID 27858113)
- [Benzo(a)pyrene co-treated with benz(a)anthracene co-treated with benzo(b)fluoranthene co-treated with chrysene] results in increased expression of CD69 mRNA (PMID 27858113)
- [Benzo(a)pyrene co-treated with benz(a)anthracene co-treated with benzo(b)fluoranthene co-treated with chrysene] results in increased expression of CD79B mRNA (PMID 27858113)
- [Benzo(a)pyrene co-treated with benz(a)anthracene co-treated with benzo(b)fluoranthene co-treated with chrysene] results in decreased expression of CD99 mRNA (PMID 27858113)
- [Benzo(a)pyrene co-treated with benz(a)anthracene co-treated with benzo(b)fluoranthene co-treated with chrysene] results in decreased expression of CDH16 mRNA (PMID 27858113)
- [Benzo(a)pyrene co-treated with benz(a)anthracene co-treated with benzo(b)fluoranthene co-treated with chrysene] results in decreased expression of CDHR4 mRNA (PMID 27858113)
- [arsenite co-treated with Benzo(a)pyrene] results in decreased expression of CDK14 mRNA (PMID 15894712)
- [Benzo(a)pyrene co-treated with benz(a)anthracene co-treated with benzo(b)fluoranthene co-treated with chrysene] results in increased expression of CDKN1A mRNA (PMID 27858113)
- [chromium hexavalent ion co-treated with Benzo(a)pyrene] affects the expression of CDKN1A mRNA (PMID 25820237)
- [Curcumin co-treated with Quercetin] inhibits the reaction [Benzo(a)pyrene results in decreased expression of CDKN1A protein] (PMID 28681665)
- Curcumin inhibits the reaction [Benzo(a)pyrene results in decreased expression of CDKN1A protein] (PMID 28681665)
- Quercetin inhibits the reaction [Benzo(a)pyrene results in decreased expression of CDKN1A protein] (PMID 28681665)
- [chromium hexavalent ion co-treated with Benzo(a)pyrene] affects the expression of CDKN1B mRNA (PMID 25820237)
- Benzo(a)pyrene affects the reaction [sodium bichromate results in decreased expression of CDKN2A mRNA] (PMID 22613061)
- [chromium hexavalent ion co-treated with Benzo(a)pyrene] affects the expression of CDKN2A mRNA (PMID 25820237)
- [chromium hexavalent ion co-treated with Benzo(a)pyrene] affects the expression of CDKN2B mRNA (PMID 25820237)
- [chromium hexavalent ion co-treated with Benzo(a)pyrene] affects the expression of CDKN2C mRNA (PMID 25820237)
- Diosmin inhibits the reaction [Benzo(a)pyrene results in increased expression of CEACAM1 protein] (PMID 35920545)
- [arsenite co-treated with Benzo(a)pyrene] results in decreased expression of CELF2 mRNA (PMID 15894712)
- [Benzo(a)pyrene co-treated with benz(a)anthracene co-treated with benzo(b)fluoranthene co-treated with chrysene] results in increased expression of CELF5 mRNA (PMID 27858113)
- [Benzo(a)pyrene co-treated with benz(a)anthracene co-treated with benzo(b)fluoranthene co-treated with chrysene] results in decreased expression of CEP162 mRNA (PMID 27858113)
- [Benzo(a)pyrene co-treated with benz(a)anthracene co-treated with benzo(b)fluoranthene co-treated with chrysene] results in increased expression of CES2B mRNA (PMID 27858113)
- [Benzo(a)pyrene co-treated with benz(a)anthracene co-treated with benzo(b)fluoranthene co-treated with chrysene] results in increased expression of CES2C mRNA (PMID 27858113)
- [Benzo(a)pyrene co-treated with benz(a)anthracene co-treated with benzo(b)fluoranthene co-treated with chrysene] results in increased expression of CES2E mRNA (PMID 27858113)
- [Benzo(a)pyrene co-treated with benz(a)anthracene co-treated with benzo(b)fluoranthene co-treated with chrysene] results in decreased expression of CFB mRNA (PMID 27858113)
- [Benzo(a)pyrene co-treated with benz(a)anthracene co-treated with benzo(b)fluoranthene co-treated with chrysene] results in decreased expression of CHD2 mRNA (PMID 27858113)
- [Benzo(a)pyrene co-treated with benz(a)anthracene co-treated with benzo(b)fluoranthene co-treated with chrysene] results in increased expression of CHIA mRNA (PMID 27858113)
- [corannulene co-treated with Benzo(a)pyrene] results in increased expression of CHRNA4 mRNA (PMID 32417428)
- [Benzo(a)pyrene co-treated with benz(a)anthracene co-treated with benzo(b)fluoranthene co-treated with chrysene] results in decreased expression of CHST1 mRNA (PMID 27858113)
- [corannulene co-treated with Benzo(a)pyrene] results in increased expression of CIART mRNA (PMID 32417428)
- [Benzo(a)pyrene co-treated with benz(a)anthracene co-treated with benzo(b)fluoranthene co-treated with chrysene] results in increased expression of CIRBP mRNA (PMID 27858113)
- [Benzo(a)pyrene co-treated with benz(a)anthracene co-treated with benzo(b)fluoranthene co-treated with chrysene] results in decreased expression of CITED2 mRNA (PMID 27858113)
- [Benzo(a)pyrene co-treated with benz(a)anthracene co-treated with benzo(b)fluoranthene co-treated with chrysene] results in increased expression of CKAP2 mRNA (PMID 27858113)
- [Benzo(a)pyrene co-treated with Dextran Sulfate] results in decreased expression of CLDN2 mRNA (PMID 26271895)
- [Benzo(a)pyrene co-treated with benz(a)anthracene co-treated with benzo(b)fluoranthene co-treated with chrysene] results in increased expression of CLEC1A mRNA (PMID 27858113)
- [Benzo(a)pyrene co-treated with benz(a)anthracene co-treated with benzo(b)fluoranthene co-treated with chrysene] results in increased expression of CLEC4A1 mRNA (PMID 27858113)
- [Benzo(a)pyrene co-treated with benz(a)anthracene co-treated with benzo(b)fluoranthene co-treated with chrysene] results in decreased expression of CLEC4G mRNA (PMID 27858113)
- CLOCK gene mutant form inhibits the reaction [Benzo(a)pyrene results in increased expression of CYP1A1 mRNA] (PMID 21978865)
- [Potassium Dichromate co-treated with potassium chromate(VI)] inhibits the reaction [Benzo(a)pyrene results in increased expression of CLP1 mRNA] (PMID 14625279)
- [Benzo(a)pyrene co-treated with benz(a)anthracene co-treated with benzo(b)fluoranthene co-treated with chrysene] results in increased expression of CLSTN2 mRNA (PMID 27858113)
- [Benzo(a)pyrene co-treated with benz(a)anthracene co-treated with benzo(b)fluoranthene co-treated with chrysene] results in decreased expression of CMPK2 mRNA (PMID 27858113)
- Docosahexaenoic Acids promotes the reaction [Benzo(a)pyrene results in increased expression of CNR2 protein] (PMID 27329536)
- Docosahexaenoic Acids promotes the reaction [[Lipopolysaccharides co-treated with Benzo(a)pyrene] results in increased expression of CNR2 protein] (PMID 27329536)
- [Lipopolysaccharides co-treated with Benzo(a)pyrene] results in increased expression of CNR2 protein (PMID 27329536)
- [Benzo(a)pyrene co-treated with benz(a)anthracene co-treated with benzo(b)fluoranthene co-treated with chrysene] results in decreased expression of COBL mRNA (PMID 27858113)
- [Benzo(a)pyrene co-treated with benz(a)anthracene co-treated with benzo(b)fluoranthene co-treated with chrysene] results in decreased expression of COL1A1 mRNA (PMID 27858113)
- [Benzo(a)pyrene co-treated with benz(a)anthracene co-treated with benzo(b)fluoranthene co-treated with chrysene] results in decreased expression of COL1A2 mRNA (PMID 27858113)
- [Benzo(a)pyrene co-treated with benz(a)anthracene co-treated with benzo(b)fluoranthene co-treated with chrysene] results in increased expression of COL20A1 mRNA (PMID 27858113)
- [Benzo(a)pyrene co-treated with benz(a)anthracene co-treated with benzo(b)fluoranthene co-treated with chrysene] results in decreased expression of COL3A1 mRNA (PMID 27858113)
- [Benzo(a)pyrene co-treated with benz(a)anthracene co-treated with benzo(b)fluoranthene co-treated with chrysene] results in decreased expression of COL4A4 mRNA (PMID 27858113)
- [Benzo(a)pyrene co-treated with benz(a)anthracene co-treated with benzo(b)fluoranthene co-treated with chrysene] results in decreased expression of COL5A3 mRNA (PMID 27858113)
- [arsenite co-treated with Benzo(a)pyrene] results in decreased expression of COL8A1 mRNA (PMID 15894712)
- [Benzo(a)pyrene co-treated with benz(a)anthracene co-treated with benzo(b)fluoranthene co-treated with chrysene] results in increased expression of COMMD3 mRNA (PMID 27858113)
- [lipopolysaccharide, E coli O55-B5 co-treated with Benzo(a)pyrene] affects the expression of COMT mRNA (PMID 28987381)
- [Benzo(a)pyrene co-treated with benz(a)anthracene co-treated with benzo(b)fluoranthene co-treated with chrysene] results in increased expression of COQ10B mRNA (PMID 27858113)
- [Benzo(a)pyrene co-treated with benz(a)anthracene co-treated with benzo(b)fluoranthene co-treated with chrysene] results in increased expression of COQ8A mRNA (PMID 27858113)
- [Benzo(a)pyrene co-treated with benz(a)anthracene co-treated with benzo(b)fluoranthene co-treated with chrysene] results in increased expression of CORO2A mRNA (PMID 27858113)
- [Benzo(a)pyrene co-treated with benz(a)anthracene co-treated with benzo(b)fluoranthene co-treated with chrysene] results in decreased expression of CPLX2 mRNA (PMID 27858113)
- [Benzo(a)pyrene co-treated with benz(a)anthracene co-treated with benzo(b)fluoranthene co-treated with chrysene] results in increased expression of CPNE4 mRNA (PMID 27858113)
- [Benzo(a)pyrene co-treated with benz(a)anthracene co-treated with benzo(b)fluoranthene co-treated with chrysene] results in decreased expression of CPNE5 mRNA (PMID 27858113)
- [Benzo(a)pyrene co-treated with benz(a)anthracene co-treated with benzo(b)fluoranthene co-treated with chrysene] results in increased expression of CPT1C mRNA (PMID 27858113)
- [Benzo(a)pyrene co-treated with benz(a)anthracene co-treated with benzo(b)fluoranthene co-treated with chrysene] results in increased expression of CR2 mRNA (PMID 27858113)
- Diosmin inhibits the reaction [Benzo(a)pyrene results in increased phosphorylation of CREB1 protein] (PMID 35920545)
- [Benzo(a)pyrene co-treated with benz(a)anthracene co-treated with benzo(b)fluoranthene co-treated with chrysene] results in decreased expression of CRK mRNA (PMID 27858113)
- [Benzo(a)pyrene co-treated with benz(a)anthracene co-treated with benzo(b)fluoranthene co-treated with chrysene] results in increased expression of CRNDE mRNA (PMID 27858113)
- carvacrol inhibits the reaction [Benzo(a)pyrene results in decreased activity of CRYZ protein] (PMID 29019276)
- Copper inhibits the reaction [Benzo(a)pyrene results in increased expression of CRYZ mRNA] (PMID 15297030)
- Lead inhibits the reaction [Benzo(a)pyrene results in increased expression of CRYZ mRNA] (PMID 15297030)
- Mercury promotes the reaction [Benzo(a)pyrene results in increased activity of CRYZ protein] (PMID 15297030)
- Mercury promotes the reaction [Benzo(a)pyrene results in increased expression of CRYZ mRNA] (PMID 15297030)
- [Benzo(a)pyrene co-treated with benz(a)anthracene co-treated with benzo(b)fluoranthene co-treated with chrysene] results in increased expression of CST8 mRNA (PMID 27858113)
- [Benzo(a)pyrene co-treated with benz(a)anthracene co-treated with benzo(b)fluoranthene co-treated with chrysene] results in increased expression of CTLA2B mRNA (PMID 27858113)
- Cancer Vaccines inhibits the reaction [Benzo(a)pyrene results in increased expression of CTLA4 mRNA] (PMID 34437932)
- Benzo(a)pyrene inhibits the reaction [Dextran Sulfate results in increased expression of CXCL1 mRNA] (PMID 34998820)
- CXCL10 protein inhibits the reaction [Benzo(a)pyrene results in decreased expression of SQSTM1 mRNA] (PMID 39454710)
- CXCL10 protein inhibits the reaction [Benzo(a)pyrene results in increased expression of ULK1 mRNA] (PMID 39454710)
- CXCL12 protein inhibits the reaction [Benzo(a)pyrene results in decreased expression of CXCR4 protein] (PMID 39454710)
- CXCL12 protein inhibits the reaction [Benzo(a)pyrene results in decreased expression of HOXA10 mRNA] (PMID 39454710)
- CXCL12 protein inhibits the reaction [Benzo(a)pyrene results in decreased expression of HOXA10 protein] (PMID 39454710)
- CXCL12 protein inhibits the reaction [Benzo(a)pyrene results in decreased expression of IGFBP1 mRNA] (PMID 39454710)
- CXCL12 protein inhibits the reaction [Benzo(a)pyrene results in decreased expression of PRL8A2 mRNA] (PMID 39454710)
- CXCL12 protein inhibits the reaction [Benzo(a)pyrene results in decreased expression of PRL mRNA] (PMID 39454710)
- CXCL12 protein inhibits the reaction [Benzo(a)pyrene results in decreased expression of SQSTM1 protein] (PMID 39454710)
- CXCL12 protein inhibits the reaction [Benzo(a)pyrene results in increased expression of PIK3CA protein] (PMID 39454710)
- [Benzo(a)pyrene co-treated with benz(a)anthracene co-treated with benzo(b)fluoranthene co-treated with chrysene] results in decreased expression of CXCL13 mRNA (PMID 27858113)
- Benzo(a)pyrene inhibits the reaction [Dextran Sulfate results in increased expression of CXCL2 mRNA] (PMID 34998820)
- [Benzo(a)pyrene co-treated with benz(a)anthracene co-treated with benzo(b)fluoranthene co-treated with chrysene] results in decreased expression of CXCL5 mRNA (PMID 27858113)
- [Benzo(a)pyrene co-treated with benz(a)anthracene co-treated with benzo(b)fluoranthene co-treated with chrysene] results in increased expression of CXCR5 mRNA (PMID 27858113)
- [Benzo(a)pyrene co-treated with benz(a)anthracene co-treated with benzo(b)fluoranthene co-treated with chrysene] results in decreased expression of CXCR6 mRNA (PMID 27858113)
- [Benzo(a)pyrene co-treated with benz(a)anthracene co-treated with benzo(b)fluoranthene co-treated with chrysene] results in increased expression of CXCR7 mRNA (PMID 27858113)
- galangin inhibits the reaction [Benzo(a)pyrene results in increased expression of CYB5A protein] (PMID 33663268)
- POR protein affects the reaction [Benzo(a)pyrene results in increased expression of CYB5A protein] (PMID 22759596)
- thymoquinone inhibits the reaction [Benzo(a)pyrene results in decreased expression of CYCS protein] (PMID 36193556)
- [Benzo(a)pyrene co-treated with benz(a)anthracene co-treated with benzo(b)fluoranthene co-treated with chrysene] results in decreased expression of CYLD mRNA (PMID 27858113)
- [Benzo(a)pyrene co-treated with benz(a)anthracene co-treated with benzo(b)fluoranthene co-treated with chrysene] results in decreased expression of CYP17A1 mRNA (PMID 27858113)
- [1,10-phenanthroline co-treated with cupric chloride] inhibits the reaction [Benzo(a)pyrene results in increased expression of CYP1A1 mRNA] (PMID 19896525)
- [1,10-phenanthroline co-treated with cupric chloride] inhibits the reaction [Benzo(a)pyrene results in increased expression of CYP1A1 protein] (PMID 19896525)
- 1,10-phenanthroline inhibits the reaction [Benzo(a)pyrene results in increased expression of CYP1A1 protein] (PMID 19896525)
- Acetylcysteine inhibits the reaction [Benzo(a)pyrene results in decreased activity of CYP1A1 protein] (PMID 15621696)
- alpha-naphthoflavone inhibits the reaction [Benzo(a)pyrene results in increased expression of CYP1A1 mRNA] (PMID 17275222)
- Arsenic inhibits the reaction [Benzo(a)pyrene results in increased activity of CYP1A1 protein] (PMID 15337587)
- Arsenic promotes the reaction [Benzo(a)pyrene results in increased expression of CYP1A1 mRNA] (PMID 15337587)
- Arsenic promotes the reaction [Benzo(a)pyrene results in increased expression of CYP1A1 protein] (PMID 15337587)
- [Azacitidine co-treated with Butyrates] inhibits the reaction [Chromium inhibits the reaction [Benzo(a)pyrene results in increased expression of CYP1A1 mRNA]] (PMID 17682057)
- Azacitidine inhibits the reaction [Chromium inhibits the reaction [Benzo(a)pyrene results in increased expression of CYP1A1 mRNA]] (PMID 17682057)
- [Benzo(a)pyrene co-treated with benz(a)anthracene co-treated with benzo(b)fluoranthene co-treated with chrysene] results in increased expression of CYP1A1 mRNA (PMID 27858113)
- [Benzo(a)pyrene co-treated with Dietary Fats] results in increased expression of CYP1A1 mRNA (PMID 31730885)
- [Benzo(a)pyrene co-treated with Dietary Fats] results in increased expression of CYP1A1 protein (PMID 31730885)
- [Benzo(a)pyrene co-treated with sodium bichromate] results in decreased expression of CYP1A1 mRNA (PMID 22613061)
- Benzo(a)pyrene inhibits the reaction [[DNMT1 protein binds to HDAC1 protein] which binds to CYP1A1 promoter] (PMID 17682057)
- Benzo(a)pyrene inhibits the reaction [HDAC1 protein binds to CYP1A1 promoter] (PMID 14625279)
- Benzo(a)pyrene promotes the reaction [Dust results in increased expression of CYP1A1 protein] (PMID 17060372)
- Benzo(a)pyrene promotes the reaction [sodium bichromate results in decreased expression of CYP1A1 mRNA] (PMID 22613061)
- Bucladesine affects the reaction [Benzo(a)pyrene results in increased expression of CYP1A1 mRNA] (PMID 1849469)
- Butyrates inhibits the reaction [Chromium inhibits the reaction [Benzo(a)pyrene results in increased expression of CYP1A1 mRNA]] (PMID 17682057)
- Cadmium inhibits the reaction [Benzo(a)pyrene results in increased activity of CYP1A1 protein] (PMID 15337587)
- Cadmium promotes the reaction [Benzo(a)pyrene results in increased expression of CYP1A1 mRNA] (PMID 15337587)
- Cadmium promotes the reaction [Benzo(a)pyrene results in increased expression of CYP1A1 protein] (PMID 15337587)
- Capsaicin inhibits the reaction [Benzo(a)pyrene results in increased expression of CYP1A1 protein] (PMID 19449198)
- [chromium hexavalent ion co-treated with Benzo(a)pyrene] affects the expression of CYP1A1 mRNA (PMID 25820237)
- [chromium hexavalent ion co-treated with Benzo(a)pyrene] results in increased expression of CYP1A1 protein (PMID 25820237)
- Chromium inhibits the reaction [Benzo(a)pyrene inhibits the reaction [HDAC1 protein binds to CYP1A1 promoter]] (PMID 14625279, 17682057)
- Chromium inhibits the reaction [Benzo(a)pyrene promotes the reaction [H3F4 protein modified form binds to CYP1A1 promoter]] (PMID 17682057)
- Chromium inhibits the reaction [Benzo(a)pyrene promotes the reaction [H4C16 protein modified form binds to CYP1A1 promoter]] (PMID 17682057)
- Chromium inhibits the reaction [Benzo(a)pyrene results in increased activity of CYP1A1 protein] (PMID 15337587)
- Chromium inhibits the reaction [Benzo(a)pyrene results in increased expression of CYP1A1 mRNA] (PMID 17682057)
- Chromium promotes the reaction [Benzo(a)pyrene results in increased expression of CYP1A1 mRNA] (PMID 15337587)
- Chromium promotes the reaction [Benzo(a)pyrene results in increased expression of CYP1A1 protein] (PMID 15337587)
- Colforsin affects the reaction [Benzo(a)pyrene results in increased expression of CYP1A1 mRNA] (PMID 1849469)
- Copper inhibits the reaction [Benzo(a)pyrene results in increased activity of CYP1A1 protein] (PMID 15297030)
- Copper inhibits the reaction [Benzo(a)pyrene results in increased expression of CYP1A1 mRNA] (PMID 15297030)
- Curcumin inhibits the reaction [Benzo(a)pyrene results in increased activity of CYP1A1 protein] (PMID 18321868)
- Curcumin inhibits the reaction [Benzo(a)pyrene results in increased expression of CYP1A1 mRNA] (PMID 18321868)
- Curcumin inhibits the reaction [Benzo(a)pyrene results in increased expression of CYP1A1 protein] (PMID 18321868)
- Cycloheximide affects the reaction [Benzo(a)pyrene results in increased expression of CYP1A1 mRNA] (PMID 1849469)
- CYP1A1 protein affects the metabolism of Benzo(a)pyrene (PMID 20371670)
- CYP1A1 protein affects the susceptibility to Benzo(a)pyrene (PMID 20127859)
- [CYP1A1 protein co-treated with Trichloroepoxypropane] results in increased metabolism of Benzo(a)pyrene (PMID 8961944)
- CYP1A1 protein results in increased activity of Benzo(a)pyrene (PMID 15606143)
- CYP1A1 protein results in increased metabolism of and results in decreased activity of Benzo(a)pyrene (PMID 25911668)
- CYP1A1 protein results in increased metabolism of Benzo(a)pyrene (PMID 2154339, 24530354, 32553695)
- [CYP1A1 protein results in increased metabolism of Benzo(a)pyrene] which results in increased abundance of 4,5-dihydroxy-4,5-dihydrobenzo(a)pyrene (PMID 2154339, 24530354)
- [CYP1A1 protein results in increased metabolism of Benzo(a)pyrene] which results in increased abundance of 9,10-dihydro-9,10-dihydroxybenzo(a)pyrene (PMID 2154339)
- [CYP1A1 protein results in increased metabolism of Benzo(a)pyrene] which results in increased abundance of benzo(a)pyrene 7,8-dihydrodiol (PMID 2154339, 24530354)
- CYP1B1 gene mutant form promotes the reaction [Benzo(a)pyrene results in increased expression of CYP1A1 mRNA] (PMID 30165701)
- Dactinomycin inhibits the reaction [Benzo(a)pyrene results in increased expression of CYP1A1 mRNA] (PMID 11577022)
- Dextran Sulfate inhibits the reaction [Benzo(a)pyrene results in increased expression of CYP1A1 mRNA] (PMID 34998820)
- Dust promotes the reaction [Benzo(a)pyrene results in increased expression of CYP1A1 protein] (PMID 17060372)
- EPHX1 protein promotes the reaction [CYP1A1 protein results in increased metabolism of Benzo(a)pyrene] (PMID 8961944)
- Ethanol inhibits the reaction [Benzo(a)pyrene results in increased expression of CYP1A1 mRNA] (PMID 22486318)
- ferric chloride inhibits the reaction [1,10-phenanthroline inhibits the reaction [Benzo(a)pyrene results in increased expression of CYP1A1 protein]] (PMID 19896525)
- [fluoranthene co-treated with pyrene co-treated with benz(a)anthracene co-treated with chrysene co-treated with benzo(b)fluoranthene co-treated with benzo(k)fluoranthene co-treated with Benzo(a)pyrene] results in increased expression of CYP1A1 mRNA (PMID 7750161)
- galangin inhibits the reaction [Benzo(a)pyrene results in increased expression of CYP1A1 mRNA] (PMID 33663268)
- galangin inhibits the reaction [Benzo(a)pyrene results in increased expression of CYP1A1 protein] (PMID 33663268)
- hesperetin inhibits the reaction [Benzo(a)pyrene results in increased expression of CYP1A1 protein] (PMID 26546711)
- Lead inhibits the reaction [Benzo(a)pyrene results in increased activity of CYP1A1 protein] (PMID 15297030)
- Lead inhibits the reaction [Benzo(a)pyrene results in increased expression of CYP1A1 mRNA] (PMID 15297030)
- [lipopolysaccharide, E coli O55-B5 co-treated with Benzo(a)pyrene] affects the expression of CYP1A1 mRNA (PMID 28987381)
- Lipopolysaccharides inhibits the reaction [Benzo(a)pyrene results in increased activity of CYP1A1 protein] (PMID 25911668)
- [Lipopolysaccharides inhibits the reaction [Benzo(a)pyrene results in increased activity of CYP1A1 protein]] which results in increased abundance of benzo(a)pyrene-DNA adduct (PMID 25911668)
- Lipopolysaccharides promotes the reaction [Benzo(a)pyrene results in increased expression of CYP1A1 protein] (PMID 25911668)
- Mercury inhibits the reaction [Benzo(a)pyrene results in increased activity of CYP1A1 protein] (PMID 15297030)
- Mercury promotes the reaction [Benzo(a)pyrene results in increased expression of CYP1A1 mRNA] (PMID 15297030)
- Mercury promotes the reaction [Benzo(a)pyrene results in increased expression of CYP1A1 protein] (PMID 15297030)
- nickel chloride inhibits the reaction [Benzo(a)pyrene results in increased expression of CYP1A1 mRNA] (PMID 14645679)
- pinocembrin inhibits the reaction [Benzo(a)pyrene results in increased expression of CYP1A1 protein] (PMID 33393179)
- Plant Extracts inhibits the reaction [Benzo(a)pyrene results in increased expression of CYP1A1 protein] (PMID 20869020)
- [Potassium Dichromate co-treated with potassium chromate(VI)] inhibits the reaction [Benzo(a)pyrene results in increased expression of CYP1A1 mRNA] (PMID 14625279)
- Quercetin inhibits the reaction [Benzo(a)pyrene results in increased activity of CYP1A1 protein] (PMID 18057710)
- Resveratrol inhibits the reaction [Benzo(a)pyrene results in increased expression of CYP1A1 mRNA] (PMID 30165701)
